Phyllocladan-16alpha-ol (cpd21060) in ModelSEED biochemistry

formula C20H34O, charge 0, mass 290.0; SMILES CC1(C)CCC[C@@]2(C)C1CC[C@@]13C[C@@H](CCC12)[C@](C)(O)C3; InChIKey FZSRMADKTOBCNT-WLAIHKBOSA-N

Synonyms: ent-16-a-hydroxy-kaurene

KEGG C19817; MetaCyc CPD-11669

Formed in:
- H2O + Copalyl diphosphate <=> PPi + Phyllocladan-16alpha-ol (rxn16530, EC 4.2.3.45)
- H2O + Geranylgeranyl diphosphate <=> PPi + Phyllocladan-16alpha-ol (rxn22133)